A human disease entry

Genes:
ALDH2 (aldehyde dehydrogenase 2 family member)
ADH1B (alcohol dehydrogenase 1B (class I), beta polypeptide)
ADH1C (alcohol dehydrogenase 1C (class I), gamma polypeptide)
HTR2A (5-hydroxytryptamine receptor 2A)
GABRA2 (gamma-aminobutyric acid type A receptor subunit alpha2)
TAS2R16 (taste 2 receptor member 16)

Pathways:
GABAergic synapse (hsa04727)
Neuroactive ligand signaling (hsa04082)
Neuroactive ligand-receptor interaction (hsa04080)
Glycolysis / Gluconeogenesis (hsa00010)
Pyruvate metabolism (hsa00620)

Networks:
Neuroactive ligand signaling (nt06544)

Drugs:
Chlordiazepoxide hydrochloride
Disulfiram
Acamprosate calcium
Naltrexone
Naltrexone hydrochloride

Name of this disease: Alcohol dependence
KEGG disease H01611
Category: Mental and behavioural disorder

Alcohol dependence (AD) is a chronic but often disease that includes problems in controlling one's drinking, being preoccupied with alcohol, continuing to use alcohol even when it causes problems, having to drink more to get the same effect (physical dependence), or having withdrawal symptoms when one rapidly decreases or stops drinking. The contribution of genetic factors to the development of AD is high. The best classical candidate genes for AD are alcohol dehydrogenase (ADH) and aldehyde dehydrogenase (ALDH). Both genes are involved in enzymatic degradation of alcohol. Recent genome-wide association studies (GWAS) have reported that the most robust associations for AD have been with such enzyme genes, especially ALDH2 in East Asian populations and ADH1B in European American and African American populations.

Disease pathway maps:
Alcoholism (hsa05034)

Classification:
Human diseases in ICD-11 classification > 06 Mental, behavioural or neurodevelopmental disorders > Disorders due to substance use or addictive behaviours > Disorders due to substance use > 6C40  Disorders due to use of alcohol
Pathway-based classification of diseases > Signal transduction > nt06544  Neuroactive ligand signaling

Cross-references:
ICD-11: 6C40.2
MeSH: D000437
OMIM: 103780

References:
Thompson A et al. Pharmacotherapy for alcohol dependence: A stratified approach. Pharmacol Ther 153:10-24 (2015) PMID:25985735 [gene, drug]
Franck J and Jayaram-Lindstrom N. Pharmacotherapy for alcohol dependence: status of current treatments. Curr Opin Neurobiol 23:692-9 (2013) PMID:23810221 [drug]
Samochowiec J et al. Genetics of alcohol dependence: a review of clinical studies. Neuropsychobiology 70:77-94 (2014) doi:10.1159/000364826
Hart AB and Kranzler HR. Alcohol Dependence Genetics: Lessons Learned From Genome-Wide Association Studies (GWAS) and Post-GWAS Analyses. Alcohol Clin Exp Res 39:1312-27 (2015) doi:10.1111/acer.12792
Zuo L et al. Genome-wide association discoveries of alcohol dependence. Am J Addict 23:526-39 (2014) doi:10.1111/j.1521-0391.2014.12147.x
Muller CA et al. Current pharmacological treatment approaches for alcohol dependence. Expert Opin Pharmacother 15:471-81 (2014) PMID:24456374 [drug]
Rietschel M and Treutlein J. The genetics of alcohol dependence. Ann N Y Acad Sci 1282:39-70 (2013) doi:10.1111/j.1749-6632.2012.06794.x
Nieratschker V et al. Genetics and epigenetics of alcohol dependence. J Mol Psychiatry 1:11 (2013) doi:10.1186/2049-9256-1-11
Prescott CA et al. Genomewide linkage study in the Irish affected sib pair study of alcohol dependence: evidence for a susceptibility region for symptoms of alcohol dependence on chromosome 4. Mol Psychiatry 11:603-11 (2006) doi:10.1038/sj.mp.4001811
